MNXR181898: aldehyde dehydrogenase [NAD(P)+]

Reaction: NADH + all-cis-8,11,14,17-icosatetraenoic acid = isopimara-7,15-dienal + NAD(+) + H2O
Not balanced or not checked.
EC numbers: 1.2.1.5 (aldehyde dehydrogenase [NAD(P)(+)])

The same reaction in each source database:
- ModelSEED rxn36587 (aldehyde dehydrogenase [NAD(P)+]; ALDEHYDE-DEHYDROGENASE-NADORNOP+-RXN.c.metaexp.CPD-8121_CPD-8728_NAD_NADH; ALDH; aldehyde:NAD(P)+ oxidoreductase): H2O + NAD + Isopimaradienal = NADH + eicosatetraenoate
